Reaction: 2-Ethoxy-4-hydroxycinnamate + NADP(+) + H2O = 2-Ethoxycinnamate + O2 + NADPH
Not balanced or not checked.
Compounds:
- 2-Ethoxy-4-hydroxycinnamate (MNXM165909; sabiorkM:28955)
- NADP(+) (MNXM5; chebi:58349), C21H25N7O17P3, charge -3, SMILES NC(=O)C1=CC=C[N+]([C@@H]2O[C@H](COP(=O)([O-])OP(=O)([O-])OC[C@H]3O[C@@H](N4C=NC5=C4N=CN=C5N)[C@H](OP(=O)([O-])[O-])[C@@H]3O)[C@@H](O)[C@H]2O)=C1
- H2O (WATER; mnx:WATER), H2O, charge 0, SMILES [H]O[H]
- 2-Ethoxycinnamate (MNXM165910; sabiorkM:28956), C11H11O3, charge -1, SMILES CCOC1=CC=CC=C1C=CC(=O)[O-]
- O2 (MNXM735438; chebi:15379), O2, charge 0, SMILES O=O
- NADPH (MNXM738702; chebi:57783), C21H26N7O17P3, charge -4, SMILES NC(=O)C1=CN([C@@H]2O[C@H](COP(=O)([O-])OP(=O)([O-])OC[C@H]3O[C@@H](N4C=NC5=C4N=CN=C5N)[C@H](OP(=O)([O-])[O-])[C@@H]3O)[C@@H](O)[C@H]2O)C=CC1

The same reaction in each source database:
- SABIO-RK: H+ + NADPH + O2 + 2-Ethoxycinnamate = H2O + NADP+ + 2-Ethoxy-4-hydroxycinnamate

Names: trans-cinnamate 4-monooxygenase
EC numbers: 1.14.14.91 (trans-cinnamate 4-monooxygenase)
Source identifiers: SABIO-RK 13542
MetaNetX MNXR132120
